MNXR120679: phosphohistidine phosphatase

Reaction: Protein histidine (MNXM3704) + phosphate (MNXM9) = N(tele)-phospho-L-histidine residue (MNXM726994) + H2O (WATER)
Not balanced or not checked.
EC numbers: 3.9.1.3 (phosphohistidine phosphatase)

The same reaction in each source database:
- MetaCyc RXN-17132: a [protein]-Ntau-phospho-L-histidine + H2O => a [protein]-L-histidine + phosphate
